EC 1.14.11.30: hypoxia-inducible factor-asparagine dioxygenase (BRENDA)
Reaction: hypoxia-inducible factor-L-asparagine + 2-oxoglutarate + O2 = hypoxia-inducible factor-(3S)-3-hydroxy-L-asparagine + succinate + CO2
Class: Oxidoreductases > Acting on paired donors, with incorporation or reduction of molecular oxygen > With 2-oxoglutarate as one donor, and incorporation of one atom of oxygen into each donor
Synonyms: asparaginyl hydroxylase, asparaginyl-hydroxylase, factor inhibiting HIF, factor inhibiting HIF-1, factor inhibiting hypoxia inducible factor-1alpha, factor-inhibiting HIF, factor-inhibiting hypoxia-inducible factor, FIH, FIH hydroxylase, HIF asparagine hydroxylase, HIF asparaginyl hydroxylase, HIF hydroxylase, hypoxia-inducible factor asparagine hydroxylase

Koivunen, P.; Hirsilae, M.; Guenzler, V.; Kivirikko, K.I.; Myllyharju, J. Catalytic properties of the asparaginyl hydroxylase (FIH) in the oxygen sensing pathway are distinct from those of its prolyl 4-hydroxylases (2004), J. Biol. Chem., 279, 9899-9904.
Organisms: Homo sapiens
Natural substrates and products: hypoxia-inducible factor-L-asparagine + 2-oxoglutarate + O2 -> hypoxia-inducible factor-(3S)-3-hydroxy-L-asparagine + succinate + CO2 (the activity of hypoxia-inducible transcription factor HIF, an alphabeta heterodimer that has an essential role in adaptation to low oxygen availability, is regulated by two oxygen-dependent hydroxylation events. Hydroxylation of specific proline residues by HIF prolyl 4-hydroxylases targets the HIF-alpha subunit for proteasomal destruction, whereas hydroxylation of an asparagine in the C-terminal transactivation domain prevents its interaction with the transcriptional coactivator p300)
Substrates and products: DESGLPQLTSYDCEVNAPI + 2-oxoglutarate + O2 -> ? (hypoxia-inducible factor-1alpha peptide 788-806. 9% of the activity obtained with the 35-amino-acid HIF-1alpha peptide DES35 (DESGLPQLTSYDCEVNAPIQGSRNLLQGEELLRAL)); DESGLPQLTSYDCEVNAPIQGSR + 2-oxoglutarate + O2 -> ? (hypoxia-inducible factor-1alpha peptide 788-810. 15% of the activity obtained with the 35-amino-acid HIF-1alpha peptide DES35 (DESGLPQLTSYDCEVNAPIQGSRNLLQGEELLRAL)); DESGLPQLTSYDCEVNAPIQGSRNLLQ + 2-oxoglutarate + O2 -> ? (hypoxia-inducible factor-1alpha peptide 788-814. 37% of the activity obtained with the 35-amino-acid HIF-1alpha peptide DES35 (DESGLPQLTSYDCEVNAPIQGSRNLLQGEELLRAL)); DESGLPQLTSYDCEVNAPIQGSRNLLQGEEL + 2-oxoglutarate + O2 -> ? (hypoxia-inducible factor-1alpha peptide 788-818. 26% of the activity obtained with the 35-amino-acid HIF-1alpha peptide DES35 (DESGLPQLTSYDCEVNAPIQGSRNLLQGEELLRAL)); DESGLPQLTSYDCEVNAPIQGSRNLLQGEELLRAL + 2-oxoglutarate + O2 -> ? (hypoxia-inducible factor-1alpha peptide 788-822); ESYLLPELTRYDCEVNVPVLGSSTLLQGGDLLRAL + 2-oxoglutarate + O2 -> ? (hypoxia-inducible factor-2alpha peptide 832-857. 7% of the activity obtained with the 35-amino-acid HIF-1alpha peptide DES35 (DESGLPQLTSYDCEVNAPIQGSRNLLQGEELLRAL)); hypoxia-inducible factor-L-asparagine + 2-oxoglutarate + O2 -> hypoxia-inducible factor-(3S)-3-hydroxy-L-asparagine + succinate + CO2 (the enzyme requires particularly long peptide substrates, so that omission of only a few residues from the N or C terminus of a 35-residue HIF-1alpha sequence markedly reduces its substrate activity. Hydroxylation of two HIF-2alpha peptides is far less efficient than that of the corresponding HIF-1alpha peptides); LTRYDCEVNVPVLGSSTLL + O2 -> ? (hypoxia-inducible factor-2alpha peptide 839-866. 1% of the activity obtained with the 35-amino-acid HIF-1alpha peptide DES35 (DESGLPQLTSYDCEVNAPIQGSRNLLQGEELLRAL)); LTSYDCEVNAPIQGSRNLL + 2-oxoglutarate + O2 -> ? (hypoxia-inducible factor-1alpha peptide 795-813. 4% of the activity obtained with the 35-amino-acid HIF-1alpha peptide DES35 (DESGLPQLTSYDCEVNAPIQGSRNLLQGEELLRAL)); PSDLACRLLGQSMDESGLPQLTSYDCEVNAPIQGSRNLLQGEELLRALDQVN + 2-oxoglutarate + O2 -> ? (hypoxia-inducible factor-1alpha peptide 775-826. 120% of the activity obtained with the 35-amino-acid HIF-1alpha peptide DES35 (DESGLPQLTSYDCEVNAPIQGSRNLLQGEELLRAL))
Metals and ions: Fe2+ (required, Km: 0.0005 mM)
Activators (+): ascorbate (required, Km: 0.26 mM)
Inhibitors (-): 3,4-dihydroxybenzoate; the Ki-value for 3-hydroxypyridine-2-carbonylglycine and N-((3-hydroxy-6-chloroquinolin-2-yl)carbonyl)glycine are above 0.3 mM; oxalylglycine; Pyridine-2,4-dicarboxylate; Pyridine-2,5-dicarboxylate
Ki: the Ki-value for 3-hydroxypyridine-2-carbonylglycine and N-((3-Hydroxy-6-chloroquinolin-2-yl)carbonyl)glycine are above 0.3 mM; 0.002 mM for oxalylglycine (pH 7.8, 37°C, Ki-value is determined using soluble extracts of cells expressing enzyme-FLAGHis); 0.01 mM for 3,4-dihydroxybenzoate (pH 7.8, 37°C, Ki-value is determined using soluble extracts of cells expressing enzyme-FLAGHis); 0.03 mM for Pyridine-2,4-dicarboxylate (pH 7.8, 37°C, Ki-value is determined using soluble extracts of cells expressing enzyme-FLAGHis); 0.05 mM for Pyridine-2,5-dicarboxylate (pH 7.8, 37°C, Ki-value is determined using soluble extracts of cells expressing enzyme-FLAGHis); 0.1 mM for PSDLACRLLGQSMDESGLPQLTSYDCEVNAPIQGSRNLLQGEELLRALDQVN (pH 7.8, 37°C, Ki-value is determined using soluble extracts of cells expressing enzyme-FLAGHis); 0.1 mM for DESGLPQLTSYDCEVNAPIQGSRNLLQGEELLRAL (pH 7.8, 37°C, Ki-value is determined using soluble extracts of cells expressing enzyme-FLAGHis); 0.16 mM for ESYLLPELTRYDCEVNVPVLGSSTLLQGGDLLRAL (pH 7.8, 37°C, Ki-value is determined using soluble extracts of cells expressing enzyme-FLAGHis)
KM: 0.025 mM for 2-oxoglutarate (pH 7.8, 37°C, Km-value is determined using soluble extracts of cells expressing enzyme-FLAGHis); 0.09 mM for O2 (pH 7.8, 37°C. The Km of FIH for O2 is about 40% of its atmospheric concentration, Km-value is determined using soluble extracts of cells expressing enzyme-FLAGHis)
kcat: the catalytic center activities obtained for the enzyme purified by two alternative procedures are 85-135 and 70-120 mol/mol/min, respectively
Subunits: dimer
pH optimum: 7.8 (assay at)
Temperature optimum: 37 °C (assay at)
Cloning: HIF asparaginyl hydroxylase (FIH), His-FIH, FIH-FLAGHis, FIH-V5His, and GST-FIH polypeptides are expressed in Spodoptera frugiperda Sf9 cells
Names used: FIH; HIF asparaginyl hydroxylase

Hewitson, K.S.; McNeill, L.A.; Riordan, M.V.; Tian, Y.M.; Bullock, A.N.; Welford, R.W.; Elkins, J.M.; Oldham, N.J.; Bhattacharya, S.; Gleadle, J.M.; Ratcliffe, P.J.; Pugh, C.W.; Schofield, C.J. Hypoxia-inducible factor (HIF) asparagine hydroxylase is identical to factor inhibiting HIF (FIH) and is related to the cupin structural family (2002), J. Biol. Chem., 277, 26351-26355.
Organisms: Homo sapiens
Natural substrates and products: hypoxia-inducible factor-L-asparagine + 2-oxoglutarate + O2 -> hypoxia-inducible factor-(3S)-3-hydroxy-L-asparagine + succinate + CO2 (activity of the hypoxia-inducible factor (HIF) complex is controlled by oxygen-dependent hydroxylation of prolyl and asparaginyl residues. Hydroxylation of specific prolyl residues by 2-oxoglutarate-dependent oxygenases mediates ubiquitinylation and proteasomal destruction of HIF-alpha. Hydroxylation of an asparagine residue (ASn803) in the C-terminal transactivation domain of HIF-alpha abrogates interaction with p300, preventing transcriptional activation)
Substrates and products: hypoxia-inducible factor-L-asparagine + 2-oxoglutarate + O2 -> hypoxia-inducible factor-(3S)-3-hydroxy-L-asparagine + succinate + CO2 (the oxygen in the alcohol of the hydroxyasparagine residue is directly derived from dioxygen); PSDLACRLLGQSMDESGLPQLTSYDCEVNAPIQGSRNLLQGEELLRALDQVN + 2-oxoglutarate + O2 -> ? (hypoxia-inducible factor-1alpha peptide 775-826. Mutation of Asn803 in GST-HIF-1alpha-(775826) to alanine, glutamine or glutamate abolishes activity, while an Asp803 mutant still supports some 2-oxoglutarate turnover, at a maximum of 7% of the analogous Asn-803 substrate)
Metals and ions: Fe2+ (required)
Inhibitors (-): Co2+; inhibited by limited hypoxia; N-oxaloylglycine; Zn2+
IC50: 0.01 mM for Zn2+; 0.01 mM for Co2+; 0.025 mM for N-oxaloylglycine
KM: 0.01 mM for 2-oxoglutarate (pH 7.4, 37°C); 0.01 mM for PSDLACRLLGQSMDESGLPQLTSYDCEVNAPIQGSRNLLQGEELLRALDQVN (pH 7.4, 37°C)
pH optimum: 7.4 (assay at)
Temperature optimum: 37 °C (assay at)
Names used: factor inhibiting HIF; HIF asparagine hydroxylase; HIF asparaginyl hydroxylase; hypoxia-inducible factor asparagine hydroxylase

Lando, D.; Peet, D.J.; Whelan, D.A.; Gorman, J.J.; Whitelaw, M.L. Asparagine hydroxylation of the HIF transactivation domain: A hypoxic switch (2002), Science, 295, 858-861.
Organisms: Homo sapiens
Natural substrates and products: hypoxia-inducible factor-L-asparagine + 2-oxoglutarate + O2 -> hypoxia-inducible factor-(3S)-3-hydroxy-L-asparagine + succinate + CO2
Function: physiological function (there are at least two major steps involved in the hypoxic induction of the HIF proteins: (i) inhibition of oxygen-dependent hydroxylation on Pro residues in the oxygen-dependent degradation domain to prevent interaction of HIF with the von Hippel-Lindau tumor suppressor/ubiquitin ligase complex and thus avoid proteasomal destruction, and (ii) inhibition of oxygen-dependent hydroxylation of Asn in the COOH-terminal transactivation domain to promote interaction with the p300/CBP coactivator and induce transcription)
Application: medicine (the high constitutive activities of the proteins with both Pro and Asn substitutions confirm that the relevant prolyl and asparaginyl hydroxylases are attractive targets for therapeutic regulation of hypoxia-inducible factor-1alpha and hypoxia-inducible factor-2alpha)

Pappalardi, M.B.; McNulty, D.E.; Martin, J.D.; Fisher, K.E.; Jiang, Y.; Burns, M.C.; Zhao, H.; Ho, T.; Sweitzer, S.; Schwartz, B.; Annan, R.S.; Copeland, R.A.; Tummino, P.J.; Luo, L. Biochemical characterization of human HIF hydroxylases using HIF protein substrates that contain all three hydroxylation sites (2011), Biochem. J., 436, 363-369.
Organisms: Homo sapiens
Natural substrates and products: hypoxia-inducible factor-L-asparagine + 2-oxoglutarate + O2 -> hypoxia-inducible factor-(3S)-3-hydroxy-L-asparagine + succinate + CO2
Substrates and products: hypoxia-inducible factor-L-asparagine + 2-oxoglutarate + O2 -> hypoxia-inducible factor-(3S)-3-hydroxy-L-asparagine + succinate + CO2 (HIF1alpha substrate domain structure, overview. Usage of recombinantly expressed HIFalpha proteins spanning the CODDD region, His6-GB1-TEV-HIF1alpha-(498-603) or His6-GB1-TEV-HIF2alpha-(467-575). The enzyme hydroxylates Asn803 of HIF1alpha and Asn847 of HIF2alpha); hypoxia-inducible factor1alpha C-terminal oxygen dependent degradation domain-L-proline + 2-oxoglutarate + O2 -> hypoxia-inducible factor1alpha C-terminal oxygen dependent degradation domain-trans-4-hydroxy-L-proline + succinate + CO2; hypoxia-inducible factor1alpha N-terminal oxygen dependent degradation domain-L-proline + 2-oxoglutarate + O2 -> hypoxia-inducible factor1alpha N-terminal oxygen dependent degradation domain-trans-4-hydroxy-L-proline + succinate + CO2; hypoxia-inducible factor2alpha C-terminal oxygen dependent degradation domain-L-proline + 2-oxoglutarate + O2 -> hypoxia-inducible factor2alpha C-terminal oxygen dependent degradation domain-trans-4-hydroxy-L-proline + succinate + CO2; hypoxia-inducible factor2alpha N-terminal oxygen dependent degradation domain-L-proline + 2-oxoglutarate + O2 -> hypoxia-inducible factor2alpha N-terminal oxygen dependent degradation domain-trans-4-hydroxy-L-proline + succinate + CO2; the subtrate contains a C-terminal and a N-terminal oxygen-dependent degradation domain, as well as a C-terminal transactivation domain
Metals and ions: Fe2+ (dependent on)
Activators (+): ascorbate
KM: steady-state kinetic analysis and substrate selectivity for hypoxia-inducible factor and 2-oxoglutarate
Function: evolution (the enzyme belongs to the 2-oxoglutarate- and iron-dependent dioxygenase family of enzymes); physiological function (the enzyme inhibits the hypoxia-inducible factor transcription activation through asparagine hydroxylation)
pH optimum: 7.5 (assay at)
Temperature optimum: 25 °C (assay at)
Purification: recombinant His- and MBP-tagged FIH from Escherichia coli strain BL21(DE3)pRR692 by nickel affinity and anion exchange chromatography
Names used: asparaginyl hydroxylase; factor inhibiting HIF; FIH; HIF hydroxylase

Kwon, H.S.; Choi, Y.K.; Kim, J.W.; Park, Y.K.; Yang, E.G.; Ahn, D.R. Inhibition of a prolyl hydroxylase domain (PHD) by substrate analog peptides (2011), Bioorg. Med. Chem. Lett., 21, 4325-4328.
Organisms: Homo sapiens
Natural substrates and products: hypoxia-inducible factor-L-asparagine + 2-oxoglutarate + O2 -> hypoxia-inducible factor-(3S)-3-hydroxy-L-asparagine + succinate + CO2
Metals and ions: Fe2+ (dependent on)
Inhibitors (-): construction of peptide inhibitors consist of amino acids identical to those in the HIF1alpha C-terminal oxygen-dependent degradation domain residues 556-575 except for the 564 proline residue: DLDLEALA-L-trans-4-fluoroproline-YIPADDDFQLR, DLDLEALA-L-trans-4-hydroxyproline-YIPADDDFQLR, DLDLEALA-L-piperidine-2-carboxylic acid-YIPADDDFQLR, DLDLEALA-L-3,4-dehydroproline-YIPADDDFQLR, and DLDLEALA-L-4-thioproline-YIPADDDFQLR. All peptide inhibitors show specific inhibition of PHD2, EC 1.14.11.29, and no inhibition of FIH
Cloning: recombinant expression of GST-tagged PHD2
Purification: recombinant GST-tagged PHD2 by glutathiione affinity chromatography
Names used: FIH

Cavadas, M.A.; Nguyen, L.K.; Cheong, A. Hypoxia-inducible factor (HIF) network: insights from mathematical models (2013), Cell Commun. Signal., 11, 42.
Organisms: Homo sapiens
Natural substrates and products: hypoxia-inducible factor-L-asparagine + 2-oxoglutarate + O2 -> hypoxia-inducible factor-(3S)-3-hydroxy-L-asparagine + succinate + CO2 (FIH hydroxylates at the asparaginyl residue in the FIH transcriptional activation domain C-TAD)
Substrates and products: hypoxia-inducible factor-L-asparagine + 2-oxoglutarate + O2 -> hypoxia-inducible factor-(3S)-3-hydroxy-L-asparagine + succinate + CO2
Function: metabolism (HIF transcriptional activity is controlled by the asparaginyl hydroxylase factor inhibiting HIF-1. Hypoxia-induced HIF signalling, mathematical modelling of the pathway, temporal dynamics of the HIF response to hypoxia, and molecular interaction map for the HIF network, overview. The hypoxia inducible factor is switched on and promotes adaptation to hypoxia by upregulating genes involved in angiogenesis, erythropoiesis and glycolysis); PHD, EC 1.14.11.29, has a higher affinity for oxygen than FIH; physiological function (HIF transcriptional activity is controlled by the asparaginyl hydroxylase factor inhibiting HIF-1)
Names used: factor inhibiting HIF-1; FIH

Masson, N.; Singleton, R.S.; Sekirnik, R.; Trudgian, D.C.; Ambrose, L.J.; Miranda, M.X.; Tian, Y.M.; Kessler, B.M.; Schofield, C.J.; Ratcliffe, P.J. The FIH hydroxylase is a cellular peroxide sensor that modulates HIF transcriptional activity (2012), EMBO Rep., 13, 251-257.
Organisms: Homo sapiens
Natural substrates and products: hypoxia-inducible factor-L-asparagine + 2-oxoglutarate + O2 -> hypoxia-inducible factor-(3S)-3-hydroxy-L-asparagine + succinate + CO2
Substrates and products: rabankyrin-5 + 2-oxoglutarate + O2 -> trihydroxy-rabankyrin-5 + succinate + CO2 (hydroxylation at N316, N485 and N649)
Metals and ions: Fe2+ (dependent on)
Activators (+): ascorbate (required)
Inhibitors (-): H2O2 (peroxide rapidly inhibits hydroxlation of diverse FIH substrates and inhibits FIH in a range of cell types. Preferential inhibition of N803-hydroxylation compared with P402/P564 hydroxylation by PHDs, EC 1.14.11.29. Cysteine 800 in HIF-1alpha does not regulate N803 or N847 hydroxylation. FIH activity is not restored by exogenous Fe2+)
Function: metabolism (hypoxia and oxidant stress can interact functionally as distinct regulators of HIF transcriptional output involving the enzyme. Oxidant stress activates hypoxia pathways through the inactivation of the oxygen-sensing hypoxia-inducible factor prolyl and asparaginyl hydroxylases); HIF asparaginyl hydroxylase is strikingly more sensitive to peroxide than the HIF prolyl hydroxylases, EC 1.14.11.29. Inhibition of FIH by peroxide persists in hypoxia; physiological function (the FIH hydroxylase is a cellular peroxide sensor that modulates HIF transcriptional activity. Cysteine 800 in HIF-1alpha does not regulate N803 or N847 hydroxylation)
Source tissue: U2-OS cell
Variants: FIH silencing by siRNA
Cloning: expression of dox-inducible FLAG-tagged FIH in U2-OS cells
Purification: recombinant dox-inducible FLAG-tagged FIH from U2-OS cells by immunoaffinity chromatography
Names used: factor inhibiting HIF; FIH hydroxylase; HIF asparaginyl hydroxylase

Nguyen, L.K.; Cavadas, M.A.; Scholz, C.C.; Fitzpatrick, S.F.; Bruning, U.; Cummins, E.P.; Tambuwala, M.M.; Manresa, M.C.; Kholodenko, B.N.; Taylor, C.T.; Cheong, A. A dynamic model of the hypoxia-inducible factor 1alpha (HIF-1alpha) network (2013), J. Cell Sci., 126, 1454-1463.
Organisms: Homo sapiens
Natural substrates and products: hypoxia-inducible factor-L-asparagine + 2-oxoglutarate + O2; comment, then products: HIF-1alpha hypoxia-inducible factor-(3S)-3-hydroxy-L-asparagine + succinate + CO2
Substrates and products: hypoxia-inducible factor-L-asparagine + 2-oxoglutarate + O2 HIF-1alpha; products: hypoxia-inducible factor-(3S)-3-hydroxy-L-asparagine + succinate + CO2
Metals and ions: Fe2+ required
Inhibitors (-): temporal dynamics of hydroxylase inhibition, overview; N-(methoxyoxoacetyl)-glycine methyl ester a pan-hydroxylase inhibitor, in vitro and in vivo inhibition
Function: malfunction silencing FIH under conditions where prolyl hydroxylases, EC 1.14.11.29/30, are inhibited results in increased HIF-1alpha transcriptional activity, but paradoxically decreases HIF-1alpha stability. Residual activity of FIH in hypoxia; metabolism optimal HIF-1alpha transcriptional activity requires sequential inhibition of both prolyl- and asparaginyl-hydroxylases; modeling of the dynamic regulation of HIF-1alpha transcriptional activity by the hydroxylase. HIF-1alpha stabilisation and transcriptional activity is dependent on oxygen tension; physiological function key enzyme in activation of the hypoxia-inducible factor (HIF) pathway, a critical step in the transcriptional response to hypoxia, role of FIH in hydroxylase regulation of HIF-1alpha, overview. The enzyme is involved in the HIF-1alpha signalling network, overview. Asparaginyl hydroxylation confers upon HIF-1alpha resistance to proteosomal degradation, but the removal of the asparaginyl hydroxylation step is necessary for HIF-1alpha activity
Source tissue: HEK-293 cell; Hep-G2 cell
Names used: asparaginyl-hydroxylase; factor inhibiting HIF; FIH

Flagg, S.C.; Martin, C.B.; Taabazuing, C.Y.; Holmes, B.E.; Knapp, M.J. Screening chelating inhibitors of HIF-prolyl hydroxylase domain 2 (PHD2) and factor inhibiting HIF (FIH) (2012), J. Inorg. Biochem., 113, 25-30.
Organisms: Homo sapiens
Natural substrates and products: hypoxia-inducible factor-L-asparagine + 2-oxoglutarate + O2 -> hypoxia-inducible factor-(3S)-3-hydroxy-L-asparagine + succinate + CO2 (FIH hydroxylates Asn803 of HIF-1alpha)
Substrates and products: hypoxia-inducible factor-L-asparagine peptide + 2-oxoglutarate + O2 -> hypoxia-inducible factor-(3S)-3-hydroxy-L-asparagine peptide + succinate + CO2 (39-residue peptide corresponding to HIF-1alpha788-826 mutant C800A; product: hydroxylation at Asn803)
Metals and ions: Fe2+ (dependent on, non-heme iron)
Activators (+): ascorbate
Inhibitors (-): 2,3-dihydroxypyridine; 2-hydroxypyridine 1-oxide; 3-cyano-6-methyl-2(H)-pyridinone; 3-hydroxy-1,2-dimethyl-4(1H)-pyridinone; 3-hydroxy-2-methyl-4-pyrone; 4-methylcatechol; 4-nitrocatechol; 4-tert-butylcatechol; 5-hydroxy-2-hydroxymethyl-4-pyrone; 5-hydroxy-4-oxo-4H-pyran-2-carboxylic acid; screening of iron chelators pyridines, hydroxypyrones/hydroxypyridinones, and catechols as inhibitors for FIH, analysis of selectivity of the inhibitors for FIH compared to PHD2, EC 1.14.11.29. Ligand binding kinetics and structural analysis, overview. Representative inhibitors bind to the metal center in both FIH as an 2-oxoglutarate mimic
IC50: 0.01 mM for 4-nitrocatechol (pH 7.0, 37°C); 0.01 mM for 2-hydroxypyridine 1-oxide (pH 7.0, 37°C); 0.03 mM for 3-hydroxy-1,2-dimethyl-4(1H)-pyridinone (pH 7.0, 37°C); 0.05 mM for 4-methylcatechol (pH 7.0, 37°C); 0.05 mM for 5-hydroxy-4-oxo-4H-pyran-2-carboxylic acid (pH 7.0, 37°C); 0.07 mM for 3-hydroxy-2-methyl-4-pyrone (above, pH 7.0, 37°C); 0.075 mM for 2,3-dihydroxypyridine (pH 7.0, 37°C); 0.12 mM for 4-tert-butylcatechol (pH 7.0, 37°C); 0.17 mM for 5-hydroxy-2-hydroxymethyl-4-pyrone (pH 7.0, 37°C); 1 mM for 3-cyano-6-methyl-2(H)-pyridinone (above, pH 7.0, 37°C)
KM: 0.022 mM for 2-oxoglutarate (pH 7.0, 37°C)
pH optimum: 7 (assay at)
Temperature optimum: 37 °C (assay at)
Cloning: expression of N-terminally His-tagged FIH-1 in Escherichia coli strain BL21(DE3)
Application: drug development (the unique function of FIH makes it a prime target for selective inhibition leading to regulatory control of diseases such as cancer and stroke)
Names used: factor inhibiting HIF; FIH

Pelletier, J.; Dayan, F.; Durivault, J.; Ilc, K.; Pecou, E.; Pouyssegur, J.; Mazure, N.M. The asparaginyl hydroxylase factor-inhibiting HIF is essential for tumor growth through suppression of the p53-p21 axis (2012), Oncogene, 31, 2989-3001.
Organisms: Homo sapiens
Protein: gene fih
Natural substrates and products: hypoxia-inducible factor-L-asparagine + 2-oxoglutarate + O2 -> hypoxia-inducible factor-(3S)-3-hydroxy-L-asparagine + succinate + CO2
Metals and ions: Fe2+ (dependent on)
Function: malfunction (FIH silencing leads to spacial displacement of the expression pattern of HIF target genes that depend on the C-TAD, such as carbonic anhydrase IX, to more oxygenated areas, whereas overexpression of FIH restricts this pattern to more hypoxic areas. Silencing of gene fih severely reduced in vitro cell proliferation and in vivo tumor growth of LS174 colon adenocarcinoma and A375 melanoma cells. Silencing of fih also significantly increases both the total and phosphorylated forms of the tumor suppressor p53, leading to an increase in its direct target, the cell cycle inhibitor p21. p53-deficient or mutant cells are totally insensitive to FIH expression. FIH activity is essential for tumor growth through the suppression of the p53-p21 axis, the major barrier that prevents cancer progression); physiological function (FIH modulates the profile of hypoxia-inducible factor downstream genes and of hypoxia-inducible factor target genes in a physiological oxygen gradient: the in vitro spheroid model, overview. FIH enhances tumorigenesis and controls in vitro p53 expression. Factor-inhibiting hypoxia-inducible factor monitors the expression of a spectrum of genes that are dictated by the cell's partial oxygen pressure. This action is mediated by the C-TAD, one of two transactivation domains of the hypoxia-inducible factor)
Source tissue: A-375 cell (melanoma cells); LS-174T cell (colon adenocarcinoma cells)
Names used: asparaginyl hydroxylase; factor-inhibiting HIF; factor-inhibiting hypoxia-inducible factor; FIH

Bishop, T.; Ratcliffe, P.J. HIF hydroxylase pathways in cardiovascular physiology and medicine (2015), Circ. Res., 117, 65-79 .
Organisms: Homo sapiens
Natural substrates and products: hypoxia-inducible factor-L-asparagine + 2-oxoglutarate + O2 -> hypoxia-inducible factor-(3S)-3-hydroxy-L-asparagine + succinate + CO2; TRPV3 channel ankyrin repeat domain + 2-oxoglutarate + O2 -> ?
Names used: factor inhibiting HIF; FIH

Chan, M.C.; Ilott, N.E.; Schoedel, J.; Sims, D.; Tumber, A.; Lippl, K.; Mole, D.R.; Pugh, C.W.; Ratcliffe, P.J.; Ponting, C.P.; Schofield, C.J. Tuning the transcriptional response to hypoxia by inhibiting hypoxia-inducible factor (HIF) prolyl and asparaginyl hydroxylases (2016), J. Biol. Chem., 291, 20661-20673 .
Organisms: Homo sapiens
Natural substrates and products: hypoxia-inducible factor-L-asparagine + 2-oxoglutarate + O2 -> hypoxia-inducible factor-(3S)-3-hydroxy-L-asparagine + succinate + CO2
Inhibitors (-): N-oxalyl-D-phenylalanine
Source tissue: MCF-7 cell
Names used: factor inhibiting HIF; FIH

Hangasky, J.A.; Taabazuing, C.Y.; Martin, C.B.; Eron, S.J.; Knapp, M.J. The facial triad in the alpha-ketoglutarate dependent oxygenase FIH A role for sterics in linking substrate binding to O2 activation (2017), J. Inorg. Biochem., 166, 26-33 .
Organisms: Homo sapiens
Protein: HIF1AN (Q9NWT6)
Natural substrates and products: hypoxia-inducible factor-L-asparagine + 2-oxoglutarate + O2 -> hypoxia-inducible factor-(3S)-3-hydroxy-L-asparagine + succinate + CO2 (hydroxylation at Asn803)
Substrates and products: DESGLPQLTSYDAEVNAPIQGSRNLLQGEELLRALDQVN + 2-oxoglutarate + O2 -> DESGLPQLTSYDAEV-(3S)-3-hydroxy-L-asparaginyl-APIQGSRNLLQGEELLRALDQVN + succinate + CO2
Metals and ions: Fe2+ (dependent on)
KM: 0.02 mM for 2-oxoglutarate (wild type enzyme, at pH 7.0 and 37°C); 0.023 mM for 2-oxoglutarate (mutant enzyme D210G, at pH 7.0 and 37°C); 0.026 mM for 2-oxoglutarate (mutant enzyme D210E, at pH 7.0 and 37°C); 0.07 mM for O2 (mutant enzyme D210E, at pH 7.0 and 37°C); 0.07 mM for DESGLPQLTSYDAEVNAPIQGSRNLLQGEELLRALDQVN (mutant enzyme D210E, at pH 7.0 and 37°C); 0.071 mM for DESGLPQLTSYDAEVNAPIQGSRNLLQGEELLRALDQVN (mutant enzyme D210G, at pH 7.0 and 37°C); 0.078 mM for DESGLPQLTSYDAEVNAPIQGSRNLLQGEELLRALDQVN (wild type enzyme, at pH 7.0 and 37°C); 0.115 mM for O2 (mutant enzyme D210G, at pH 7.0 and 37°C); 0.2 mM for O2 (wild type enzyme, at pH 7.0 and 37°C)
kcat: 0.0135 s-1 for O2 (mutant enzyme D210E, at pH 7.0 and 37°C); 0.027 s-1 for DESGLPQLTSYDAEVNAPIQGSRNLLQGEELLRALDQVN (mutant enzyme D210E, at pH 7.0 and 37°C); 0.33 s-1 for O2 (mutant enzyme D210G, at pH 7.0 and 37°C); 0.383 s-1 for DESGLPQLTSYDAEVNAPIQGSRNLLQGEELLRALDQVN (mutant enzyme D210G, at pH 7.0 and 37°C); 0.55 s-1 for O2 (wild type enzyme, at pH 7.0 and 37°C); 0.55 s-1 for DESGLPQLTSYDAEVNAPIQGSRNLLQGEELLRALDQVN (wild type enzyme, at pH 7.0 and 37°C)
kcat/KM: 0.23 mM-1 s-1 for O2 (mutant enzyme D210E, at pH 7.0 and 37°C); 0.37 mM-1 s-1 for DESGLPQLTSYDAEVNAPIQGSRNLLQGEELLRALDQVN (mutant enzyme D210E, at pH 7.0 and 37°C); 2.83 mM-1 s-1 for O2 (wild type enzyme, at pH 7.0 and 37°C); 3 mM-1 s-1 for O2 (mutant enzyme D210G, at pH 7.0 and 37°C); 5.7 mM-1 s-1 for DESGLPQLTSYDAEVNAPIQGSRNLLQGEELLRALDQVN (mutant enzyme D210G, at pH 7.0 and 37°C); 7 mM-1 s-1 for DESGLPQLTSYDAEVNAPIQGSRNLLQGEELLRALDQVN (wild type enzyme, at pH 7.0 and 37°C)
Variants: D201A (inactive); D201E (the mutant shows greatly impaired activity compared to the wild type enzyme); D201G (the mutant shows reduced activity compared to the wild type enzyme)
Crystal structure: hanging drop vapor diffusion method, using 0.1 M HEPES, 1.2 M (NH4)2SO4, and 3% PEG 400, pH 7.0
Names used: factor inhibiting hypoxia inducible factor-1alpha; FIH

Ma, M.; Hua, S.; Li, G.; Wang, S.; Cheng, X.; He, S.; Wu, P.; Chen, X. Prolyl hydroxylase domain protein 3 and asparaginyl hydroxylase factor inhibiting HIF-1 levels are predictive of tumoral behavior and prognosis in hepatocellular carcinoma (2017), Oncotarget, 8, 12983-13002 .
Organisms: Homo sapiens
Natural substrates and products: hypoxia-inducible factor-L-asparagine + 2-oxoglutarate + O2 -> hypoxia-inducible factor-(3S)-3-hydroxy-L-asparagine + succinate + CO2
Substrates and products: hypoxia-inducible factor-L-asparagine + 2-oxoglutarate + O2 -> hypoxia-inducible factor-(3S)-3-hydroxy-L-asparagine + succinate + CO2
Function: malfunction the lower enzyme expression in tumor is associated with incomplete tumor encapsulation, vascular invasion, and microvascular density
Expression: enzyme expression is reduced in hepatocellular carcinoma (down-regulated)
Source tissue: hepatocellular carcinoma cell; liver
Names used: factor inhibiting HIF-1; FIH

Jin, P.; Kang, J.; Lee, M.K.; Park, J.W. Ferritin heavy chain controls the HIF-driven hypoxic response by activating the asparaginyl hydroxylase FIH (2018), Biochem. Biophys. Res. Commun., 499, 475-481 .
Organisms: Homo sapiens
Protein: HIF1AN (Q9NWT6)
Activators (+): ferritin heavy chain (i.e. FTH1, directly activates FIH to hydroxylate HIF-1alpha to ensure its normoxic inactivation. In iron-rich conditions, the transcriptional activity of HIF-1alpha is also inhibited due to forceful induction of FTH1)
Function: physiological function (ferritin heavy chain FTH1 directly interacts with FIH. FTH1 facilitates the FIH-mediated Asn803 hydroxylation in hypoxia-inducible factor HIF-1alpha and prevents the recruitment of p300 to HIF-1alpha through the Asn803 hydroxylation. FTH1 represses the transcriptional activity of HIF-1alpha in HCT-116 cells under either normoxic or hypoxic conditions and downregulates the expression of the HIF-1 target genes)
Source tissue: HCT-116 cell; HEK-293T cell; SW-480 cell
Names used: HIF1AN; hypoxia-inducible factor 1-alpha inhibitor

Sim, J.; Cowburn, A.S.; Palazon, A.; Madhu, B.; Tyrakis, P.A.; Macias, D.; Bargiela, D.M.; Pietsch, S.; Gralla, M.; Evans, C.E.; Kittipassorn, T.; Chey, Y.C.J.; Branco, C.M.; Rundqvist, H.; Peet, D.J.; Johnson, R.S. The factor inhibiting HIF asparaginyl hydroxylase regulates oxidative metabolism and accelerates metabolic adaptation to hypoxia (2018), Cell Metab., 27, 898-913.e7 .
Organisms: Mus musculus
Protein: Hif1an (Q8BLR9)
Function: physiological function FIH loss increases oxidative metabolism and also increases glycolytic capacity, this gives rise to an increase in oxygen consumption. The loss of FIH acts to accelerate the cellular metabolic response to hypoxia. FIH suppresses hypoxia-induced mitochondrial reactive oxygen species production and FIH loss accelerates the effects of hypoxic exposure on mitochondria; physiological function the enzyme controls HIF transcriptional activity in an oxygen-dependent manner
Source tissue: embryonic fibroblast; fibroblast embryonic fibriblast; skeletal muscle expresses 50fold higher levels of FIH than other tissues
Names used: asparaginyl hydroxylase; FIH; hypoxia-inducible factor 1-alpha inhibitor

Chaplin, V.; Hangasky, J.; Huang, H.; Duan, R.; Maroney, M.; Knapp, M. Chloride supports O2 activation in the D201G facial triad variant of factor-inhibiting hypoxia inducible factor, an alpha-ketoglutarate dependent oxygenase (2018), Inorg. Chem., 57, 12588-12595 .
Organisms: Homo sapiens
Protein: HIF1AN (Q9NWT6)
Variants: D201G (removal of the Asp ligand in the His2Asp facial triad, leads to a highly active enzyme. The variant supports anion dependent peptide hydroxylation, exogenous ligand binding to form a complete His2X facial triad is essential for O2 activation)
Crystal structure: formation of an Fe-Cl cofactor structure in variant D201G. The variant binds Fe with a His2Cl facial triad and activates O2 only in the presence of specific anions. A full His2X triad is an absolute requirement for O2 activation
Names used: factor-inhibiting hypoxia inducible factor

Pickel, C.; Taylor, C.; Scholz, C. Genetic knockdown and pharmacologic inhibition of hypoxia-inducible factor (HIF) hydroxylases (2018), Methods Mol. Biol., 1742, 1-14 .
Organisms: Homo sapiens
Inhibitors (-): 1-(5-chloro-6-(trifluoromethoxy)-1H-benzoimidazol-2-yl)-1H-pyrazole-4-carboxylic acid (i.e. JNJ-42041935, 2-oxoglutarate analogue); desferrioxamine (iron chelator); dimethyloxalylglycine (2-oxoglutarate analogue); FG-4592 (i.e. roxadustat, 2-oxoglutarate analogue)
Source tissue: HEK-293T cell; HeLa cell
Application: analysis (specific protocols for the knockdown and inhibition of the HIF prolyl hydroxylases 1-3 and the asparagine hydroxylase factor-inhibiting HIF using RNA interference and hydroxylase inhibitors, respectively)